BL 11282
Rattus norvegicus, Comparative Toxicogenomics Database, MeSH C423844

BL 11282 results in increased expression of protein:
- Acaa2, Anxa1, C1qbp, Calr, Eno1, Gatm, Glud1, Hspd1, Idh2, P4hb, Pkm, S100a11, S100a6, Syncrip, Tkt (PMID 17458497)

BL 11282 results in decreased expression of protein:
- Hint1, Krt8, Psma6, Psmb3, Rbp1, Rhoa, Rpsa (PMID 17458497)

BL 11282 results in increased secretion of protein:
- Ins1 (PMID 16277977)

Interactions in context:
- 6-(bromomethylene)tetrahydro-3-(1-naphthaleneyl)-2H-pyran-2-one inhibits the reaction [BL 11282 promotes the reaction [Glucose results in increased secretion of INS1 protein]] (PMID 17922229)
- alpha-methylbenzylaminobenzotriazole inhibits the reaction [BL 11282 promotes the reaction [Glucose results in increased secretion of INS1 protein]] (PMID 17922229)
- arachidonyltrifluoromethane inhibits the reaction [BL 11282 promotes the reaction [Glucose results in increased secretion of INS1 protein]] (PMID 17922229)
- BL 11282 analog promotes the reaction [Glucose results in increased secretion of INS1 protein] (PMID 17339113, 17723306)
- BL 11282 promotes the reaction [Glucose results in increased secretion of INS1 protein] (PMID 11289044, 17339113, 17723306)
- N-(-4-(N-(biphenyl-2-ylmethyl)-N-2-methylpropylamino)- 1-(2-(2,4-difluorobenzoyl)benzoyl)pyrrolidin- 2-yl)methyl-3-(4-(2,4-dioxothiazolidin-5-ylidenemethyl) phenyl)acrylamide inhibits the reaction [BL 11282 promotes the reaction [Glucose results in increased secretion of INS1 protein]] (PMID 17922229)
